Caption: The enrichment map of glycolysis, the TCA cycle, the GABA shunt, and the urea cycle intermediates in bone marrow-derived macrophages from young mice in response to (A) 16 hr LPS stimulation, (B) “recovery”, and (C) “tolerance” as compared to unstimulated macrophages. The network of metabolite interactions was built based on the BioCyc database and pathway published from Jha et al. The node size is proportional to the significance of metabolite changes compared to the control. The colors of the nodes indicate the log2(fold changes) of metabolite levels of each experimental condition compared to the control with a decrease colored in red and an increase colored in blue. Acetyl-CoA, succinyl-CoA and succinic semialdehyde are not detected and therefore are labelled in grey. The glycolysis pathway is labelled in orange; the TCA cycle is labelled in blue; the GABA shunt is labelled in green; the glutamate-argininosuccinate shunt is labelled in red; the urea cycle is labelled in purple.
Paper: Age-associated metabolic dysregulation in bone marrow-derived macrophages stimulated with lipopolysaccharide. Fan Fei, et al. Sci Rep. 2016;6:22637. PMC4778050, F4
Pathway figure: Age-associated metabolic dysregulation in bone marrow-derived macrophages stimulated with lipopolysaccharide
